Organism: Mus musculus

Receptors in cell-cell communication lists:
Ptger3 (Prostaglandin E2 receptor EP3 subtype): listed by NicheNet v1; predicted

Ligand: Cmtm4
Protein name: CKLF-like MARVEL transmembrane domain-containing protein 4